L-lysine biosynthesis IV

Organism: Saccharomyces cerevisiae S288C
Source: YeastPathways SGD 22.5

Reactions in order:
1. 2-oxoglutarate + H2O + acetyl-CoA => H+ + (2R)-homocitrate + coenzyme A (EC 2.3.3.14; HOMOCITRATE-SYNTHASE-RXN)
   enzyme: homocitrate synthase, encoded by LYS21 (YDL131W), LYS20 (YDL182W); evidence: experimental, PMID 18524920
2. (2R)-homocitrate => H2O + cis-homoaconitate (EC 4.2.1.114; RXN3O-1983; spontaneous)
   part of the overall reaction (2R)-homocitrate => (1R,2S)-homoisocitrate
   enzyme: homoaconitate hydratase, encoded by LYS4 (YDR234W)
3. H2O + cis-homoaconitate => (1R,2S)-homoisocitrate (EC 4.2.1.36; HOMOACONITATE-HYDRATASE-RXN)
   part of the overall reaction (2R)-homocitrate => (1R,2S)-homoisocitrate
   enzyme: homoaconitate hydratase, encoded by LYS4 (YDR234W)
4. NAD+ + (1R,2S)-homoisocitrate => NADH + CO2 + 2-oxoadipate (EC 1.1.1.87, 1.1.1.286; RXN-7970; location: mitochondrial lumen)
   enzyme: homo-isocitrate dehydrogenase, encoded by LYS12 (YIL094C); cofactors: Mg2+; evidence: experimental, PMID 4284830, 17223711
5. 2-oxoadipate + L-glutamate <=> 2-oxoglutarate + L-2-aminoadipate (EC 2.6.1.39; 2-AMINOADIPATE-AMINOTRANSFERASE-RXN)
   enzyme: 2-aminoadipate transaminase, encoded by YER152C
   enzyme: 2-aminoadipatee:2-oxoglutarate aminotransferase, encoded by ARO8 (YGL202W); cofactors: pyridoxal 5'-phosphate; evidence: experimental, PMID 21982920
6. Mg2+ [out] <=> Mg2+ [in] (RXN3O-9808; location: plasma membrane (sensu Fungi), cytosol to mitochondrial lumen, vacuolar membrane)
   enzyme: Mg2+ transporter, encoded by ALR2 (YFL050C), ALR1 (YOL130W), MNR2 (YKL064W), MRS2 (YOR334W), MFM1 (YPL060W)
   enzyme: mitochondrial magnesium carrier protein, encoded by YMR166C
7. H+ + L-glutamate + (S)-2-amino-6-oxohexanoate + NADPH => L-saccharopine + NADP+ + H2O (EC 1.5.1.10; RXN3O-127)
   enzyme: saccharopine dehydrogenase (NADP+, L-glutamate-forming), encoded by LYS9 (YNR050C); evidence: experimental, PMID 4380448. Note: The enzyme saccharopine dehydrogenase, also referred to as aminoadipic semialdehyde-glutamate reductase (NADP+, L-glutamate-forming) has been purified from bakers yeast and shown to catalyze the reversible conversion of saccharopine from 2-aminodiapic-6-semialdehyde [PMID 4380448].
8. H2O + NAD+ + L-saccharopine => 2-oxoglutarate + L-lysine + NADH + H+ (EC 1.5.1.7; 1.5.1.7-RXN)
   enzyme: saccharopine dehydrogenase (NAD+, L-lysine-forming), encoded by LYS1 (YIR034C)

Genes (15): LYS21, LYS20, LYS4, LYS12, YER152C, ARO8, ALR2, ALR1, MNR2, MRS2, MFM1, MME1, LYS9, LYS1, LYS2

Identifier: LYSINE-AMINOAD-PWY-2
Pathway class: L-lysine Biosynthesis
Linked pathways: 2-oxoglutarate -> TCA cycle, aerobic respiration
Evidence: author statement
References: PMID 10714900

Summary:
S. cerevisiae synthesizes the essential amino acid L-lysine via the L-alpha-aminoadipic acid pathway instead of the diaminopmelate pathway [PMID 10714900]. Originally proposed to be characteristic of fungi, recent studies suggest prokaryotes also synthesize lysine via the alpha-aminoadipic acid pathway [PMID 11029074]. Intermediates in this pathway are often incorporated into secondary metabolites. For example, it has been well- studied that alpha-aminoadipate is required for penicillin production [PMID 10714900]. 

Regulation of the lysine biosynthetic pathway in S. cerevisiae is an interaction between general amino acid control (via Gcn4p), feedback inhibition of homocitrate synthase activity by lysine [PMID 10103047], and induction of Lys14p by alpha-aminoadipate semialdehyde [PMID 10975256].
